SEED subsystem: Polyamine Metabolism

Polyamines are essential and ancient small polycation metabolites required for cell growth and proliferation and are found in most if not all bacterial, fungal, animal and plant cells (Illingworth et al., 2003; Yoshida et al., 2004; Tabor & Tabor, 1985). The most common polyamines are putrescine (1,4-diaminobutane) and spermidine; spermine is present largely in eukaryotes. In some microbial species (Vibrio, a number of archaea and thermophilic bacteria) the major polyamine is norspermidine. The genes for norspermidine synthesis are present in the genomes of many members of the proteobacteria and of a few members of the deinococci, bacteroidetes, cyanobacteria, and gram-positive bacteria (Karatan et al., 2005)

Putrescine is synthesized from ornithine by ornithine decarboxylase (OrnDC) or from arginine by the sequential actions of (i) arginine decarboxylase and agmatinase (ArgDC+AUH) or (ii) arginine decarboxylase, Agmatine deiminase and N-carbamoylputrescine amidase (ArgDC+AIH+CPA).
In well studied organisms, such as E. coli, two types of ornithine decarboxylase and arginine decarboxylase can be distinguished: biodegradative (induced) and biosynthetic (constitutive) (Tabor and Tabor, 1985). Extrapolation of these data has not been attempted for the majority of organisms in this SS.

Spermidine synthase (SPDS) synthesizes spermidine from putrescine by the addition of an aminopropyl group acquired from decarboxylated S-adenosylmethionine formed by S-adenosyl-methionine decarboxylase (Woolridge, 1999). Similarly, spermine is formed from spermidine by spermine synthase or spermidine synthase through addition of another aminopropyl group. Spermidine and spermine can be further metabolized by acetylation (Casero et al., 1993). In addition, uptake systems for putrescine, spermidine and spermine has been described for various microorganisms. In contrast to putrescine and spermidine, spermine is normally not present in media or under natural conditions.

Several widely distributed Polyamine transport systems have been characterized (Igarashi et al., 1999; Woolridge et al., 1997). In the absence of polyamine biosynthetic pathways one or more polyamine transport systems is likely to be present – but in many cases potential gene candidates were not annotated as such: impossible to predict a transporter’s substrate based on sequence alone.

Polyamine metabolism has been targeted for therapeutic or preventative intervention in the treatment of certain diseases, based on the observation of increased polyamine concentration in a variety of diseases and parasitic infections (reviewed in Wallace, et al., 2004).

See also related subsystems: Arginine Putrescine and 4-aminobutyrate degradation; Putrescine utilization cluster; Biofilm formation in Vibrio.

This Subsystem has been originally encoded by Ines Thiele (UCSD), whose excellent contribution we gratefully acknowledge.

References

Casero, R. A., Jr., and A. E. Pegg. 1993. Spermidine/spermine N1-acetyltransferase--the turning point in polyamine metabolism. Faseb J 7:653-61.

Igarashi K and Kashiwagi K. Polyamine Modulon in Escherichia coli: Genes Involved in the Stimulation of Cell Growth by Polyamines. J Biochem (Tokyo). 2006 Jan;139(1):11-6.

Igarashi, K., and K. Kashiwagi. 1999. Polyamine transport in bacteria and yeast. Biochem J 344 Pt 3:633-42.

Igarashi K., K. Itob , K.Kashiwagia. Polyamine uptake systems in Escherichia coli. Res. Microbiol. 152 (2001) 271–278

Illingworth, C., M.J. Mayer, K. Elliott, C. Hanfrey, N.J. Walton, A.J. Michael. The diverse bacterial origins of the Arabidopsis polyamine biosynthetic pathway. FEBS Letters 549 (2003) 26-30

Ishii, I., H. Takada, K. Terao, T. Kakegawa, K. Igarashi, and S. Hirose. 1994. Decrease in spermidine content during logarithmic phase of cell growth delays spore formation of Bacillus subtilis. Cell Mol Biol (Noisy-le-grand) 40:925-31.

Karatan E, Duncan TR, Watnick PI. 2005. NspS, a predicted polyamine sensor, mediates activation of Vibrio cholerae biofilm formation by norspermidine. J Bacteriol, 187(21):7434-43.

Tabor, C. W., and H. Tabor. 1985. Polyamines in microorganisms. Microbiol Rev 49:81-99.
Tomitori, H., K. Kashiwagi, K. Sakata, Y. Kakinuma, and K. Igarashi. 1999. Identification of a gene for a polyamine transport protein in yeast. J Biol Chem 274:3265-7.

Wallace, H. M., and A. V. Fraser. 2004. Inhibitors of polyamine metabolism: review article. Amino Acids 26:353-65.

Woolridge, D. P., J. D. Martinez, D. E. Stringer, and E. W. Gerner. 1999. Characterization of a novel spermidine/spermine acetyltransferase, BltD, from Bacillus subtilis. Biochem J 340 (Pt 3):753-8.

Woolridge, D. P., N. Vazquez-Laslop, P. N. Markham, M. S. Chevalier, E. W. Gerner, and A. A. Neyfakh. 1997. Efflux of the natural polyamine spermidine facilitated by the Bacillus subtilis multidrug transporter Blt. J Biol Chem 272:8864-6.

Yoshida M, Kashiwagi K, Shigemasa A, Taniguchi S, Yamamoto K, Makinoshima H, Ishihama A, Igarashi K. 2004. A unifying model for the role of polyamines in bacterial cell growth, the polyamine modulon. J Biol Chem, 279(44):46008-13.

Literature:
Polyamine Modulon in Escherichia coli: genes involved in the stimulation of cell growth by polyamines. Igarashi K Journal of biochemistry 2006 Jan, PMID 16428314
A new piece of the Shigella Pathogenicity puzzle: spermidine accumulation by silencing of the speG gene [corrected]. Barbagallo M PloS one 2011, PMID 22102881
The expansive effects of polyamines on the metabolism and virulence of Streptococcus pneumoniae. Nanduri B Pneumonia (Nathan Qld.) 2021 Mar 25, PMID 33762024